acrosin
EC 3.4.21.10
Class: Hydrolases > Acting on peptide bonds (peptidases) > Serine endopeptidases
Also called: acrosomal proteinase; acrozonase; alpha-acrosin; beta-acrosin; upsilon-acrosin; acrosomal protease; acrosin amidase

Reaction:
Preferential cleavage: Arg!, Lys!

Comment:
Occurs in spermatozoa; formed from proacrosin by limited proteolysis. Inhibited by naturally occurring trypsin inhibitors. In peptidase family S1 (trypsin family)

Orthologs:
acrosin (ACR, K01317): human ACR

History:
EC 3.4.21.10 created 1972

References:
Muller-Esterl W and Fritz H. Sperm Acrosin. Methods Enzymol 80 Pt C:621-32 (1981) PMID:7043204
Skoog MT et al. The specificity of two proteinases that cleave adjacent to arginine, C1 esterase and acrosin, for peptide p-nitroanilide substrates. Biochim Biophys Acta 996:89-94 (1989) PMID:2500154
Keime S et al. Nucleotide sequence and exon-intron organization of the human proacrosin gene. Eur J Biochem 190:195-200 (1990) PMID:2114285
